zeta-carotene isomerase
EC 5.2.1.12
Class: Isomerases > cis-trans-Isomerases > cis-trans Isomerases (only sub-subclass identified to date)
Systematic name: 9,15,9'-tricis-zeta-carotene cis-trans-isomerase
Also called: Z-ISO; 15-cis-zeta-carotene isomerase

Reaction:
  9,15,9'-tricis-zeta-carotene = 9,9'-dicis-zeta-carotene

Reactions in KEGG:
  9,15,9'-tricis-zeta-Carotene <=> 9,9'-dicis-zeta-Carotene (R09655)

Substrates:
  9,15,9'-tricis-zeta-carotene

Products:
  9,9'-dicis-zeta-carotene

Pathways:
  Carotenoid biosynthesis (map00906)
  Metabolic pathways (map01100)
  Biosynthesis of secondary metabolites (map01110)

Comment:
  The enzyme catalyses the cis-trans isomerization of the 15-15' carbon-carbon double bond in 9,15,9'-tricis-zeta-carotene, which is required for biosynthesis of all plant carotenoids. Requires heme b.

Orthologs:
  zeta-carotene isomerase (Z-ISO, K15744): Arabidopsis Z-ISO

History:
  EC 5.2.1.12 created 2011

References:
  Chen Y et al. Isolation and characterization of the Z-ISO gene encoding a missing component of carotenoid biosynthesis in plants. Plant Physiol 153:66-79 (2010) PMID:20335404
  Li F et al. Maize Y9 encodes a product essential for 15-cis-zeta-carotene isomerization. Plant Physiol 144:1181-9 (2007) PMID:17434985
  Beltran J et al. Control of carotenoid biosynthesis through a heme-based cis-trans isomerase. Nat Chem Biol 11:598-605 (2015) PMID:26075523
